A pathway in Oryza sativa.

Steps of the pathway (the order is not curated; it follows the arrows of the diagram):
1. H⁺ [CELL] -> H+ ATPase [CELL]
2. H+ ATPase [CELL] -> H⁺ [CELL]
3. indole-3-acetate [CELL] -> OS01G0643300 (LOC4326565) [CELL]
4. indole-3-acetate [CELL] -> OS12G0133800 (LOC4351432) [CELL]
5. indole-3-acetate [CELL] -> OS01G0715600 (LOC4325577) [CELL]
6. indole-3-acetate [CELL] -> OS01G0802700 (LOC4327533) [CELL]
7. indole-3-acetate [CELL] -> OS01G0919800 (LOC4324368) [CELL]
8. indole-3-acetate [CELL] -> OS02G0743400 (PIN1A) [CELL]
9. indole-3-acetate [CELL] -> OS05G0576900 (LOC9270681) [CELL]
10. indole-3-acetate [CELL] -> OS06G0232300 (LOC4340580) [CELL]
11. indole-3-acetate [CELL] -> OS06G0660200 (LOC4341736) [CELL]
12. indole-3-acetate [CELL] -> OS08G0529000 (LOC4346116) [CELL]
13. indole-3-acetate [CELL] -> OS09G0505400 (LOC4347506) [CELL]
14. indole-3-acetate [CELL] -> OS11G0122800 (LOC107277804) [CELL]
15. indole-3-acetate [CELL] -> OS11G0137000 (LOC4349716) [CELL]
16. OS01G0643300 (LOC4326565) [CELL] -> indole-3-acetate [CELL]
17. indole-3-acetate [CELL] -> indole-3-acetic acid [CELL] (also taking part, side not shown in the drawing: H⁺ [CELL])
18. indole-3-acetate [CELL] -> indole-3-acetate [CELL]
19. indole-3-acetic acid [CELL] -> indole-3-acetic acid [CELL]
20. indole-3-acetic acid [CELL] -> indole-3-acetate [CELL] + H⁺ [CELL]
21. indole-3-acetate [CELL] -> OS01G0856500 (LOC4324749) [CELL]
22. indole-3-acetate [CELL] -> OS03G0244600 (LOC4332229) [CELL]
23. indole-3-acetate [CELL] -> OS05G0447200 (LOC4338948) [CELL]
24. indole-3-acetate [CELL] -> OS10G0147400 (LOC4348107) [CELL]
25. indole-3-acetate [CELL] -> OS11G0169200 (LOC4349885) [CELL]
26. OS01G0856500 (LOC4324749) [CELL] -> indole-3-acetate [CELL]
27. OS01G0856500 (LOC4324749) [CELL] -> (H⁺)x2 [CELL]
28. OS03G0244600 (LOC4332229) [CELL] -> indole-3-acetate [CELL]
29. OS03G0244600 (LOC4332229) [CELL] -> (H⁺)x2 [CELL]
30. OS05G0447200 (LOC4338948) [CELL] -> indole-3-acetate [CELL]
31. OS05G0447200 (LOC4338948) [CELL] -> (H⁺)x2 [CELL]
32. OS10G0147400 (LOC4348107) [CELL] -> indole-3-acetate [CELL]
33. OS10G0147400 (LOC4348107) [CELL] -> (H⁺)x2 [CELL]
34. OS11G0169200 (LOC4349885) [CELL] -> indole-3-acetate [CELL]
35. OS11G0169200 (LOC4349885) [CELL] -> (H⁺)x2 [CELL]
36. OS12G0133800 (LOC4351432) [CELL] -> indole-3-acetate [CELL]
37. OS01G0715600 (LOC4325577) [CELL] -> indole-3-acetate [CELL]
38. OS01G0802700 (LOC4327533) [CELL] -> indole-3-acetate [CELL]
39. OS01G0919800 (LOC4324368) [CELL] -> indole-3-acetate [CELL]
40. OS02G0743400 (PIN1A) [CELL] -> indole-3-acetate [CELL]
41. OS05G0576900 (LOC9270681) [CELL] -> indole-3-acetate [CELL]
42. OS06G0232300 (LOC4340580) [CELL] -> indole-3-acetate [CELL]
43. OS06G0660200 (LOC4341736) [CELL] -> indole-3-acetate [CELL]
44. OS08G0529000 (LOC4346116) [CELL] -> indole-3-acetate [CELL]
45. OS09G0505400 (LOC4347506) [CELL] -> indole-3-acetate [CELL]
46. OS11G0122800 (LOC107277804) [CELL] -> indole-3-acetate [CELL]
47. OS11G0137000 (LOC4349716) [CELL] -> indole-3-acetate [CELL]
48. (H⁺)x2 [CELL] -> OS01G0856500 (LOC4324749) [CELL]
49. (H⁺)x2 [CELL] -> OS03G0244600 (LOC4332229) [CELL]
50. (H⁺)x2 [CELL] -> OS05G0447200 (LOC4338948) [CELL]
51. (H⁺)x2 [CELL] -> OS10G0147400 (LOC4348107) [CELL]
52. (H⁺)x2 [CELL] -> OS11G0169200 (LOC4349885) [CELL]

Gene products (18): LOC4351432, LOC4349716, LOC107277804, LOC4346116, LOC4341736, LOC4340580, LOC9270681, PIN1A, LOC4324368, LOC4327533, LOC4325577, LOC4347506, LOC4326565, LOC4324749, LOC4332229, LOC4349885, LOC4338948, LOC4348107

Small molecules: H⁺, indole-3-acetic acid, indole-3-acetate, (H⁺)x2

Pathway name: Polar auxin transport
Oryza sativa pathway, WikiPathways WP2940
Classified as: hormone signaling pathway; transport pathway

Polar auxin transport pathway of rice. Even though we have shown a representative diagram of influx and efflux proteins on different but adjacent cells, the auxin influx and efflux transport proteins when present in the same cell, are often located in the plasma membrane of cell's opposite side or on the sides (left/right). All the different paralogs of influx and efflux proteins may not be present in the same cell. Often their expression and localization is tissue, cell, organ and development stage specific. This helps in directing the flow of auxin towards 'auxin maxima' sites in plant organs and cells as needed. In some cases auxin can permeate through the plasma membrane.

Diagram labels: pH = 5.0; Cell wall
Notes on components:
- H+ ATPase: Plasma mambrane H+ ATPase
- OS12G0133800 (LOC4351432): PIN1 Homolog: Auxin eflux transporter
- H⁺: Synonym: proton
- indole-3-acetate: Synonym: IAA(-) ion
- OS11G0137000 (LOC4349716): PIN1 Homolog: Auxin eflux transporter
- OS11G0122800 (LOC107277804): PIN1 Homolog: Auxin eflux transporter
- OS08G0529000 (LOC4346116): PIN1 Homolog: Auxin eflux transporter
- OS06G0660200 (LOC4341736): PIN1 Homolog: Auxin eflux transporter
- OS06G0232300 (LOC4340580): PIN1 Homolog: Auxin eflux transporter
- OS05G0576900 (LOC9270681): PIN1 Homolog: Auxin eflux transporter
- OS02G0743400 (PIN1A): PIN1 Homolog: Auxin eflux transporter
- OS01G0919800 (LOC4324368): PIN1 Homolog: Auxin eflux transporter
- OS01G0802700 (LOC4327533): PIN1 Homolog: Auxin eflux transporter
- OS01G0715600 (LOC4325577): PIN1 Homolog: Auxin eflux transporter
- OS09G0505400 (LOC4347506): PIN1 Homolog: Auxin eflux transporter
- OS01G0643300 (LOC4326565): PIN1 Homolog: Auxin eflux transporter
- OS01G0856500 (LOC4324749): Auxin influx transporter
- OS03G0244600 (LOC4332229): Auxin influx transporter
- OS11G0169200 (LOC4349885): Auxin influx transporter
- OS05G0447200 (LOC4338948): Auxin influx transporter
- OS10G0147400 (LOC4348107): Auxin influx transporter
- (H⁺)x2: Synonym: proton
References:
- Du C et al. (2011) Adenosine diphosphate ribosylation factor-GTPase-activating protein stimulates the transport of AUX1 endosome, which relies on actin cytoskeletal organization in rice root development. J Integr Plant Biol. PMID 21631728
- Xu M et al. (2005) A PIN1 family gene, OsPIN1, involved in auxin-dependent adventitious root emergence and tillering in rice. Plant Cell Physiol. PMID 16085936
- Zhang Q et al. (2012) The putative auxin efflux carrier OsPIN3t is involved in the drought stress response and drought tolerance. Plant J. PMID 22882529
- Zhao H et al. (2014) OsAUX1 controls lateral root initiation in rice (Oryza sativa L.). Plant Cell Environ. PMID 25311360
- Chen Y et al. (2012) Over-expression of OsPIN2 leads to increased tiller numbers, angle and shorter plant height through suppression of OsLAZY1. Plant Biotechnol J. PMID 21777365
- Balzan S et al. (2014) The role of auxin transporters in monocots development. Front Plant Sci. PMID 25177324
- Sun H et al. (2015) A strigolactone signal is required for adventitious root formation in rice. Ann Bot. PMID 25888593
- Wang JR et al. (2009) Expression of PIN genes in rice (Oryza sativa L.): tissue specificity and regulation by hormones. Mol Plant. PMID 19825657